MNXR158053: 3-hydroxacyl-CoA dehydrogenase (18:3 3-hydroxy-(6Z,9Z,12Z))

Reaction: 3-hydroxy-(6Z,9Z,12Z)-octadecatrienoyl-CoA (MNXM1091816) + NAD(+) (MNXM8) = 3-oxo-(6Z,9Z,12Z)-octadecatrienoyl-CoA (MNXM1091897) + NADH (MNXM10)
Not balanced or not checked.
Compounds:
- 3-hydroxy-(6Z,9Z,12Z)-octadecatrienoyl-CoA (MNXM1091816; biggM:3hod6912coa)
- NAD(+) (MNXM8; chebi:57540), C21H26N7O14P2, charge -1, SMILES NC(=O)C1=CC=C[N+]([C@@H]2O[C@H](COP(=O)([O-])OP(=O)([O-])OC[C@H]3O[C@@H](N4C=NC5=C4N=CN=C5N)[C@H](O)[C@@H]3O)[C@@H](O)[C@H]2O)=C1
- 3-oxo-(6Z,9Z,12Z)-octadecatrienoyl-CoA (MNXM1091897; biggM:3ood6912coa)
- NADH (MNXM10; chebi:57945), C21H27N7O14P2, charge -2, SMILES NC(=O)C1=CN([C@@H]2O[C@H](COP(=O)([O-])OP(=O)([O-])OC[C@H]3O[C@@H](N4C=NC5=C4N=CN=C5N)[C@H](O)[C@@H]3O)[C@@H](O)[C@H]2O)C=CC1

The same reaction in each source database:
- BiGG HADH183_3H6Z9Z12Z_m (3-hydroxacyl-CoA dehydrogenase (18:3 3-hydroxy-(6Z,9Z,12Z))): H+ + Nicotinamide adenine dinucleotide - reduced + 3-oxo-(6Z,9Z,12Z)-octadecatrienoyl-CoA = Nicotinamide adenine dinucleotide + 3-hydroxy-(6Z,9Z,12Z)-octadecatrienoyl-CoA
- BiGG HADH183_3H6Z9Z12Z_x (3-hydroxacyl-CoA dehydrogenase (18:3 3-hydroxy-(6Z,9Z,12Z))): H+ + Nicotinamide adenine dinucleotide - reduced + 3-oxo-(6Z,9Z,12Z)-octadecatrienoyl-CoA = Nicotinamide adenine dinucleotide + 3-hydroxy-(6Z,9Z,12Z)-octadecatrienoyl-CoA
